Secondary-Alcohols (cpd28169) in ModelSEED biochemistry

formula C3H6OR2, charge 0; SMILES *CC(O)C*

Synonyms: S-Secondary-Alcohols; an (S)-secondary alcohol

MetaCyc S-Secondary-Alcohols, Secondary-Alcohols

Formed in:
- Alkanes <=> Secondary-Alcohols (rxn20883)
- H2O + R-Secondary-Alkyl-Sulfate-Esters <=> Sulfate + H+ + Secondary-Alcohols (rxn40529, EC 3.1.6.19)
Consumed in:
- NADP + Secondary-Alcohols <=> NADPH + H+ + LONG-CHAIN-KETONE (rxn19252, EC 1.1.1.184)
- Secondary-Alcohols <=> 2 H+ + LONG-CHAIN-KETONE (rxn20885)
- NAD + Secondary-Alcohols <=> NADH + H+ + LONG-CHAIN-KETONE (rxn22912, EC 1.1.1.1)
- O2 + Secondary-Alcohols <=> H2O2 + LONG-CHAIN-KETONE (rxn27102, EC 1.1.3.18)
- Acceptor + Secondary-Alcohols <=> Donor-H2 + LONG-CHAIN-KETONE (rxn44484)
- Oxidized-Factor-F420 + Secondary-Alcohols <=> LONG-CHAIN-KETONE + Reduced-Factor-F420 (rxn47773)